Reaction catalysed:
- RNA(n) + a ribonucleoside 5'-triphosphate = RNA(n+1) + diphosphate
Rhea reactions: RNA(n) + a ribonucleoside 5'-triphosphate = RNA(n+1) + diphosphate (RHEA:21248)
Cofactors recorded on its proteins: Mg(2+) (249), Mn(2+) (143), Zn(2+) (50), Fe(2+) (8)

- Influenza A virus (strain A/Northern Territory/60/1968 H3N2) (Influenza A virus (strain NT60)) (Influenza A virus (strain A/NT/60/1968 H3N2)): PB1 (P03432)
- Influenza A virus (strain A/Port Chalmers/1/1973 H3N2): PB1 (Q1PUD1)
- Influenza A virus (strain A/Puerto Rico/8/1934 H1N1): PB1 (P03431)
- Influenza A virus (strain A/Qu/7/1970 H3N2): PB1 (Q6XT02)
- Influenza A virus (strain A/Russia:St.Petersburg/8/2006 H1N1): PB1 (B4URE4)
- Influenza A virus (strain A/Seal/Massachusetts/1/1980 H7N7): PB1 (Q2VC92)
- Influenza A virus (strain A/Silky Chicken/Hong Kong/SF189/2001 H5N1 genotype A): PB1 (Q809M3)
- Influenza A virus (strain A/Silky Chicken/Hong Kong/YU100/2002 H5N1 genotype X3): PB1 (Q6DNS3)
- Influenza A virus (strain A/Singapore/1/1957 H2N2): PB1 (P16511)
- Influenza A virus (strain A/Swine/Colorado/1/1977 H3N2): PB1 (Q9EA41)
- Influenza A virus (strain A/Swine/Hong Kong/126/1982 H3N2): PB1 (P16509)
- Influenza A virus (strain A/Swine/Ontario/2/1981 H1N1): PB1 (P16510)
- Influenza A virus (strain A/Swine/Tennessee/26/1977 H1N1): PB1 (P16512)
- Influenza A virus (strain A/Swine/Wisconsin/1/1961 H1N1): PB1 (B3EUR4)
- Influenza A virus (strain A/Swine/Wisconsin/1/1967 H1N1): PB1 (A8C8X1)
- Influenza A virus (strain A/Teal/China/2978.1/2002 H5N1 genotype W): PB1 (Q6DNQ9)
- Influenza A virus (strain A/Tokyo/3/1967 H2N2): PB1 (Q6XU19)
- Influenza A virus (strain A/Turkey/Ireland/1378/1983 H5N8): PB1 (Q0A2F7)
- Influenza A virus (strain A/Turkey/Minnesota/501/1978 H6N8): PB1 (Q0A3Q1)
- Influenza A virus (strain A/Turkey/Minnesota/833/1980 H4N2): PB1 (P16513)
- Influenza A virus (strain A/Turkey/Ontario/6118/1968 H8N4): PB1 (Q0A461)
- Influenza A virus (strain A/Turkey/Ontario/7732/1966 H5N9): PB1 (Q0A2D9)
- Influenza A virus (strain A/Turkey/Wisconsin/1/1966 H9N2): PB1 (Q0A451)
- Influenza A virus (strain A/USA:Albany/12/1951 H1N1): PB1 (A4U7B4)
- Influenza A virus (strain A/USA:Huston/AA/1945 H1N1): PB1 (A4U6W0)
- Influenza A virus (strain A/USA:Iowa/1943 H1N1): PB1 (A4GCL6)
- Influenza A virus (strain A/USA:Memphis/10/1996 H1N1): PB1 (A3DRP8)
- Influenza A virus (strain A/USA:Phila/1935 H1N1): PB1 (A4GCM7)
- Influenza A virus (strain A/USA:Texas/UR06-0195/2007 H1N1): PB1 (A8C8K2)
- Influenza A virus (strain A/USSR/90/1977 H1N1): PB1 (Q1WP01)
- Influenza A virus (strain A/Udorn/307/1972 H3N2): PB1 (Q1K9E3)
- Influenza A virus (strain A/Victoria/3/1975 H3N2): PB1 (P31341)
- Influenza A virus (strain A/Wilson-Smith/1933 H1N1) (Influenza A virus (strain A/WS/1933 H1N1)): PB1 (P03430)
- Influenza A virus (strain A/Wisconsin/3523/1988 H1N1): PB1 (P16514)
- Influenza A virus (strain A/X-31 H3N2): PB1 (Q9IQ46)
- Influenza B virus (strain B/Ann Arbor/1/1966 [cold-adapted]): PB1 (P13871)
- Influenza B virus (strain B/Ann Arbor/1/1966 [wild-type]): PB1 (P13872)
- Influenza B virus (strain B/Lee/1940): PB1 (P07832)
- Influenza B virus (strain B/Panama/45/1990): PB1 (O36430)
- Influenza C virus (strain C/Ann Arbor/1/1950): PB1 (Q6I7C3)
- Influenza C virus (strain C/JJ/1950): PB1 (P19703)
- Influenza C virus (strain C/Johannesburg/1/1966): PB1 (Q9IMP4)
- Ippy mammarenavirus (isolate Rat/Central African Republic/Dak An B 188 d/1970) (IPPYV): L (Q27YE1)
- Isfahan virus (ISFV): L (Q5K2K3)
- Japanese encephalitis virus (strain Jaoars982) (JEV): P32886
- Japanese encephalitis virus (strain M28) (JEV): G3FEX6
- Japanese encephalitis virus (strain SA(v)) (JEV): P19110
- Japanese encephalitis virus (strain SA-14) (JEV): P27395
- Junin mammarenavirus (JUNV) (Junn mammarenavirus): L (Q6XQI4)
- Kennedya yellow mosaic virus (strain Jervis bay) (KYMV): P36304
- Kokobera virus (KOKV): Q32ZD5
- Kunjin virus (strain MRM61C): P14335
- Kyasanur forest disease virus (KFDV): D7RF80
- Lactate dehydrogenase elevating virus (strain C) (LDV): rep (Q06502)
- Lactate dehydrogenase elevating virus (strain Plagemann) (LDV): rep (Q83017)
- Lake Victoria marburgvirus (strain Angola/2005) (MARV): L (Q1PD54)
- Lake Victoria marburgvirus (strain Musoke-80) (MARV) (Marburg virus (strain Kenya/Musoke/1980)): L (P31352)
- Lake Victoria marburgvirus (strain Ozolin-75) (MARV) (Marburg virus (strain South Africa/Ozolin/1975)): L (Q6UY63)
- Lake Victoria marburgvirus (strain Popp-67) (MARV) (Marburg virus (strain West Germany/Popp/1967)): L (P35262)
- Lake Victoria marburgvirus (strain Ravn-87) (MARV) (Marburg virus (strain Kenya/Ravn/1987)): L (Q1PDC4)
- Langat virus (strain TP21): P29837
- Lassa virus (strain Mouse/Sierra Leone/Josiah/1976) (LASV): L (O09705)
- Latino mammarenavirus (isolate Rat/Bolivia/MARU 1924/1965) (LATV): L (B2MW49)
- Leishmania RNA virus 1 - 1 (isolate Leishmania guyanensis) (LRV-1-1): ORF3 (Q02382)
- Lettuce big-vein associated virus (isolate Japan/Kagawa) (LBVaV): L (Q8B0U2)
- Lettuce infectious yellows virus (isolate United States/92) (LIYV): Q83045
- Lettuce mosaic virus (strain 0 / isolate French) (LMV): P31999
- Lettuce mosaic virus (strain E) (LMV): P89876
- Lettuce necrotic yellows virus (isolate 318) (LNYV): L (Q4W382)
- Lily symptomless virus (LSV): P27328
- Lily virus X: P27327
- Ljunganvirus 1 (LV) (Ljungan virus 1): Q8JV21
- Lolium latent virus (isolate Lolium/USA/US1/-) (LoLV): ORF1 (B1PS76)
- Lordsdale virus (strain GII/Human/United Kingdom/Lordsdale/1993) (Human enteric calicivirus) (Hu/NV/LD/1993/UK): ORF1 (P54634)
- Louping ill virus (LIV): P22338
- Louping ill virus (isolate Grouses/Scotland/K/1980) (LIV): P35765
- Lymantria dispar cypovirus 1 (isolate Rao) (LdCPV-1): S2 (Q91IE0)
- Lymphocytic choriomeningitis virus (strain Armstrong) (LCMV): L (P14240)
- Lymphocytic choriomeningitis virus (strain WE) (LCMV): L (P14241)
- Machupo virus (MACV): L (Q6IUF8)
- Macrobrachium rosenbergii nodavirus (MrNV): Q6XNL5
- Maize chlorotic mottle virus (isolate United States/Kansas/1987) (MCMV): ORF2 (P11640)
- Maize dwarf mosaic virus (MDMV): P32652
- Maize mosaic virus (isolate Maize/United States/Reed/2005) (MMV): L (Q6E0W6)
- Maize rayado fino virus (isolate Costa Rica/Guapiles) (MRFV): ORF1 (Q91TW9)
- Mammarenavirus lassaense: L (Q6GWS6)
- Mayaro virus (strain Brazil) (MAYV): Q8QZ73
- Measles virus (strain Edmonston) (MeV) (Subacute sclerose panencephalitis virus): L (P12576)
- Measles virus (strain Edmonston-AIK-C vaccine) (MeV) (Subacute sclerose panencephalitis virus): L (P35975)
- Measles virus (strain Ichinose-B95a) (MeV) (Subacute sclerose panencephalitis virus): L (Q9WMB3)
- Melon necrotic spot virus (MNSV): ORF1 (Q83424)
- Mengo encephalomyocarditis virus: P12296
- Micromonas pusilla reovirus (isolate Netherlands/2005) (MpRV): S2 (Q1I0V0)
- Middelburg virus: P03318
- Middle East respiratory syndrome-related coronavirus (isolate United Kingdom/H123990006/2012) (MERS-CoV) (Betacoronavirus England 1): rep (K9N7C7)
- Mink astrovirus 1 (MAstV-1): ORF1 (Q80KJ7)
- Mirafiori lettuce virus (isolate Lettuce/Netherlands/LS301-O) (MiLV) (Mirafiori lettuce big-vein virus): L (Q8BCV9)
- Mobala mammarenavirus (isolate Rat/Central African Republic/Acar 3080/1983) (MOBV): L (Q27YE5)
- Mokola virus (MOKV): L (P0C568)
- Mosquito cell fusing agent (CFA flavivirus): P33515
- Mumps virus genotype A (strain Jeryl-Lynn) (MuV): L (C0JJA4)
- Mumps virus genotype B (strain Miyahara vaccine) (MuV): L (P30929)
- Mumps virus genotype N (strain L-Zagreb vaccine) (MuV): L (Q5SC50)
- Murine coronavirus (strain 2) (MHV-2) (Murine hepatitis virus): rep (P0C6X8)
- Murine coronavirus (strain A59) (MHV-A59) (Murine hepatitis virus): rep (P0C6X9)
- Murine coronavirus (strain JHM) (MHV-JHM) (Murine hepatitis virus): rep (P0C6Y0)
- Murine pneumonia virus (strain 15) (MPV): L (Q50EW2)
- Murray valley encephalitis virus (strain MVE-1-51) (MVEV): P05769
- Mus musculus (Mouse): Polr2a (P08775), Polr2b (Q8CFI7)
- Mushroom bacilliform virus (isolate Australia/AUS LF-1) (MBV): ORF3 (Q9YPD5)
- Narcissus mosaic virus (NMV): P15095
- Ndumu virus (NDUV): H6SU00
- Newcastle disease virus (strain Beaudette C/45) (NDV): L (P11205)
- Newcastle disease virus (strain Chicken/United States/B1/48) (NDV): L (Q9DLD3)
- Nipah virus: L (Q997F0)
- Nodamura virus (strain Mag115) (NoV): Q9IMM4
- Nora virus: ORF2 (Q27YG9)
- Norovirus (isolate Mouse/NoV/United States/MNV1/2002/GV) (MNV-1) (Murine Norovirus 1): ORF1 (Q80J95)
- Norovirus (strain Human/NoV/United States/Norwalk/1968/GI) (Hu/NV/NV/1968/US): ORF1 (Q83883)
- Nudaurelia capensis beta virus (isolate Pine emperor moth/South Africa) (NbetaV): Q9YRB3
- O'nyong-nyong virus (strain Gulu) (ONNV): P13886
- O'nyong-nyong virus (strain Igbo Ora) (ONNV) (Igbo Ora virus): O90370
- O'nyong-nyong virus (strain SG650) (ONNV): O90368
- Oat chlorotic stunt virus (isolate United Kingdom) (OCSV): ORF1 (Q83927)
- Odontoglossum ringspot virus (isolate Korean Cy) (ORSV-Cy): P89659
- Odontoglossum ringspot virus (isolate Singapore 1) (ORSV): Q84133
- Oenothera berteroana (Bertero's evening primrose): P31843
- Olive latent virus 2 (isolate Italy) (OLV-2): ORF2a (Q83944)
- Oliveros mammarenavirus (isolate Mouse/Argentina/RIID 3229/1990) (OLVV): L (Q6XQH7)
- Omsk hemorrhagic fever virus (OHFV): Q7T6D2
- Ononis yellow mosaic virus: P20127
- Ornithogalum mosaic virus: P20234
- Oryza sativa subsp. japonica (Rice): RDR1 (Q0DXS3), RDR2 (Q7XM31), RDR3 (Q5QMN5), RDR4 (Q5QMN4), SHL2 (Q8LHH9)
- Ourmia melon virus (isolate Melon/Iran/VE9) (OuMV): B3VML1
- Ovine astrovirus 1 (OAstV-1): ORF1 (Q9JH66)
- Pacific salmon nidovirus (PsNV): rep (A0AAE6IRP8)
- Panicum mosaic virus (strain United States/Kansas 109S) (PMV): ORF1 (P89034)
- Papaya mosaic potexvirus (PMV): P20951
- Papaya ringspot virus (strain P / mutant HA 5-1): P19723
- Papaya ringspot virus (strain P / mutant HA): Q01901
- Papaya ringspot virus (strain W): P19724
- Parainfluenza virus 5 (strain 21004-WR) (PIV5) (Simian virus 5): L (Q03396)
- Parainfluenza virus 5 (strain W3) (PIV5) (Simian virus 5): L (Q88434)
- Parana mammarenavirus (isolate Rat/Paraguay/12056/1965) (PARV) (Paran mammarenavirus): L (B2MW51)
- Pariacoto virus (PaV): Q9J7Z2
- Parsnip yellow fleck virus (isolate P-121) (PYFV): Q05057
- Pea enation mosaic virus-1 (strain WSG) (PEMV-1): ORF1/ORF2 (P29154)
- Pea seed-borne mosaic virus (strain DPD1): P29152
- Peanut clump virus (isolate 87/TGTA2) (PCV): rep (Q84687)
- Peanut mottle virus (strain M): O56075
- Peanut stunt virus (strain J) (PSV): ORF2a (P28727)
- Pelargonium zonate spot virus (isolate Tomato/Italy/1982) (PZSV) (Pelargonium zonate spot virus (isolate Tomato)): ORF2a (Q9DUT2)
- Penicillium chrysogenum virus (isolate Caston/2003) (PcV): p1 (Q8JVC2)
- Pepper mild mottle virus (strain Japan) (PMMV-J): P89657
- Pepper mild mottle virus (strain Spain) (PMMV-S): P29098
- Pepper mottle virus (PeMV): P07993
- Pepper mottle virus (isolate California) (PeMV) (PepMoV C): Q01500
- Phocine distemper virus (PDV): L (P35946)
- Physalis mottle virus (PhMV) (Belladonna mottle virus-Iowa): P36352
- Pieris rapae virus: Q3KSM3
- Pirital mammarenavirus (isolate Rat/Venezuela/VAV-488/1995) (PIRV): L (Q6RSS2)
- Plantago asiatica mosaic potexvirus (P1AMV): Q07518
- Plum pox potyvirus (isolate NAT) (PPV): P17766
- Plum pox potyvirus (strain D) (PPV): P13529
- Plum pox potyvirus (strain El amar) (PPV): Q01681
- Plum pox potyvirus (strain Rankovic) (PPV): P17767
- Plum pox potyvirus (strain SK 68) (PPV): Q84934
- Poinsettia latent virus (isolate Euphorbia pulcherrima/Germany/Siepen/2005) (PnLV) (Poinsettia cryptic virus): ORF2/ORF3 (Q5NDM9)
- Poliovirus type 1 (strain Mahoney): P03300
- Poliovirus type 1 (strain Sabin): P03301
- Poliovirus type 2 (strain Lansing): P06210
- Poliovirus type 2 (strain W-2): P23069
- Poliovirus type 3 (strain 23127): P06209
- Poliovirus type 3 (strains P3/Leon/37 and P3/Leon 12A[1]B): P03302
- Porcine enteric sapovirus (isolate Swine/United States/Cowden/1980) (Sw/SV/Cowden/1980/US): ORF1 (Q9QEJ5)
- Porcine enterovirus 9 (strain UKG/410/73): O41174
- Porcine epidemic diarrhea virus (strain CV777) (PEDV): rep (P0C6Y4)
- Porcine reproductive and respiratory syndrome virus (PRRSV): A6YQT5
- Porcine reproductive and respiratory syndrome virus (isolate Pig/United States/SD 01-08/2001) (PRRSV): A0MD28
- Porcine reproductive and respiratory syndrome virus (strain 16244B) (PRRSV): rep (Q9YN02)
- Porcine reproductive and respiratory syndrome virus (strain HB-1) (PRRSV): rep (Q8B912)
- Porcine reproductive and respiratory syndrome virus (strain Lelystad) (PRRSV): rep (Q04561)
- Porcine reproductive and respiratory syndrome virus (strain VR-2332) (PRRSV): rep (Q9WJB2)
- Porcine sapelovirus (strain V13) (PSV) (Porcine enterovirus 8): Q8JJT0
- Porcine transmissible gastroenteritis coronavirus (strain Purdue) (TGEV): rep (P0C6Y5)
- Potato leafroll virus (strain Potato/Netherlands/Wageningen/1989) (PLrV): ORF1/ORF2 (P11623)
- Potato leafroll virus (strain Potato/Scotland/strain 1/1984) (PLrV): ORF1/ORF2 (P17520)
- Potato mop-top virus (isolate Potato/Sweden/Sw) (PMTV): rep (Q9QBU0)
- Potato virus A (PVA): Q85197
- Potato virus M (strain Russian) (PVM): ORF1 (P17965)
- Potato virus S (strain Peruvian): P22657
- Potato virus X (PVX): P09395
- Potato virus X (strain CP) (PVX): P22591
- Potato virus X (strain HB) (PVX): Q07630
- Potato virus X (strain X3) (PVX): P17779
- Potato virus Y (strain Chinese) (PVY): P21294
- Potato virus Y (strain Hungarian) (PVY): Q02963
- Potato virus Y (strain N) (PVY): P18247
- Potato virus Y (strain Yo) (PVY): P11897
- Pothos latent virus (isolate Pigeonpea/India) (PoLV): ORF1 (Q9IWA0)
- Pseudomonas phage phi6 (Bacteriophage phi-6): P2 (P11124)
- Puumala virus (strain Bank vole/Russia/CG1820/1984): L (P27176)
- Puumala virus (strain Sotkamo/V-2969/81): L (P0C760)
- Qbeta virus (strain MX1): O64308
- Quaranfil virus (isolate QrfV/Tick/Afghanistan/EG_T_377/1968) (QRFV): PB1 (D0QX26)
- Rabbit hemorrhagic disease virus (strain AST89) (Ra/LV/RHDV/AST89/1989/SP) (RHDV-AST89): ORF1 (Q86119)
- Rabbit hemorrhagic disease virus (strain BS89) (Ra/LV/RHDV/BS89/1989/IT) (RHDV-BS89): ORF1 (Q89273)
- Rabbit hemorrhagic disease virus (strain Rabbit/Germany/FRG/1989) (Ra/LV/RHDV/GH/1989/GE) (RHDV-FRG): ORF1 (P27410)
- Rabbit hemorrhagic disease virus (strain SD) (Ra/LV/RHDV/SD/1989/FR) (RHDV-SD): ORF1 (Q86117)
- Rabbit hemorrhagic disease virus (strain V-351) (Ra/LV/RHDV/V351/1991/CK) (RHDV-V351): ORF1 (P27411)
- Rabies virus (strain China/DRV) (RABV): L (Q0GBX5)
- Rabies virus (strain China/MRV) (RABV): L (Q0GBY0)
- Rabies virus (strain ERA) (RABV): L (A3F5L9)
- Rabies virus (strain HEP-Flury) (RABV): L (Q8B6J5)
- Rabies virus (strain India) (RABV): L (A3RM23)
- Rabies virus (strain Nishigahara RCEH) (RABV): L (Q9IPJ5)
- Rabies virus (strain PM1503/AVO1) (RABV): L (Q4F8Z9)
- Rabies virus (strain Pasteur vaccins / PV) (RABV): L (P11213)
- Rabies virus (strain SAD B19) (RABV): L (P16289)
- Rabies virus (strain silver-haired bat-associated) (RABV) (SHBRV): L (Q66T60)
- Raspberry bushy dwarf virus (isolate Malling Jewel raspberry/R15) (RBDV): Q05983
- Raspberry ringspot virus (strain cherry) (RpRSV): Q6W8W4
- Rat coronavirus (strain 681) (RCV-SDAV) (Sialodacryoadenitis virus SDAV-681): rep (Q9WQ77)
- Red clover mottle virus (RCMV): P35930
- Red clover necrotic mosaic virus (RCNMV): ORF1 (P22956)
- Reovirus type 1 (strain Lang) (T1L) (Mammalian orthoreovirus 1): L1 (P0CK32)
- Reovirus type 2 (strain D5/Jones) (T2J) (Mammalian orthoreovirus 2): L1 (P17377)
- Reovirus type 3 (strain Dearing) (T3D) (Mammalian orthoreovirus 3): L1 (P0CK31)
- Reston ebolavirus (strain Philippines-96) (REBOV) (Reston Ebola virus): L (Q91DD4)
- Reston ebolavirus (strain Reston-89) (REBOV) (Reston Ebola virus): L (Q8JPX5)
- Rice dwarf virus (isolate Akita) (RDV): Q02119
- Rice dwarf virus (isolate Fujian) (RDV): S1 (Q98631)
- Rice gall dwarf virus (RGDV): A4PBP6
- Rice ragged stunt virus (isolate Thailand) (RRSV): O92604
- Rice stripe virus (isolate T) (RSV): pc1 (Q85431)
- Rice tungro spherical virus (strain A) (RTSV) (Rice tungro spherical waikavirus): Q83034
- Rice tungro spherical virus (strain Vt6) (RTSV) (Rice tungro spherical waikavirus): Q91PP5
- Rice yellow stunt virus (RYSV) (Rice transitory yellowing virus): L (O10378)
- Rift valley fever virus (RVFV): A2SZS3
- Rift valley fever virus (strain ZH-548 M12) (RVFV): L (P27316)
- Rinderpest virus (strain RBOK) (RDV): L (P41357)
- Rocio virus (ROCV): Q32ZD4
- Ross river virus (strain NB5092) (RRV): P13887
- Ross river virus (strain T48) (RRV): P13888
- Rotavirus A (isolate RVA/Human/Belgium/B4106/2000/G3P11[14]) (RV-A) (Rotavirus A (isolate B4106)): Q3ZK55
- Rotavirus A (isolate RVA/Human/United Kingdom/A64/1987/G10P11[14]) (RV-A): B1NKQ9
- Rotavirus A (isolate RVA/Human/United States/WI61/1983/G9P1A[8]) (RV-A): B1NKU1
- Rotavirus A (isolate RVA/Monkey/South Africa/SA11-H96/1958/G3P5B[2]) (RV-A) (Simian Agent 11 (isolate SI/South Africa/H96/58)): A2T3S0
- Rotavirus A (isolate RVA/Monkey/United States/TUCH/2003/G3P[24]) (RV-A): B3F2X5
- Rotavirus A (strain RVA/Cow/France/RF/1975/G6P6[1]) (RV-A): P17468
- Rotavirus A (strain RVA/Cow/United Kingdom/UK/1975/G6P7[5]) (RV-A): P21615
- Rotavirus A (strain RVA/Cow/United States/NCDV-Lincoln/1969/G6P6[1]) (RV-A) (Rotavirus A (strain Nebraska calf diarrhea virus)): A7J398
- Rotavirus A (strain RVA/Cow/United States/WC3/1981/G6P7[5]) (RV-A) (Rotavirus (strain Wistar calf 3)): B2BMF7
- Rotavirus A (strain RVA/Human/Indonesia/69M/1980/G8P4[10]) (RV-A): B2BMQ6
- Rotavirus A (strain RVA/Human/Japan/AU-1/1982/G3P3[9]) (RV-A): A4ZCW2
- Rotavirus A (strain RVA/Human/Japan/KU/1995/G1P1A[8]) (RV-A): Q9QNB3
- Rotavirus A (strain RVA/Human/Japan/S2/1980/G2P1B[4]) (RV-A): A7J390
- Rotavirus A (strain RVA/Human/Japan/YO/1977/G3P1A[8]) (RV-A): A7J3A2
- Rotavirus A (strain RVA/Human/Philippines/L26/1987/G12P1B[4]) (RV-A): A3DSK5
- Rotavirus A (strain RVA/Human/United Kingdom/ST3/1975/G4P2A[6]) (RV-A) (Rotavirus A (strain St. Thomas 3)): B1NKT7
- Rotavirus A (strain RVA/Human/United States/D/1974/G1P1A[8]) (RV-A): B1NKR3
- Rotavirus A (strain RVA/Human/United States/DS-1/1976/G2P1B[4]) (RV-A) (Rotavirus A (strain DS1)): A7J3A6
- Rotavirus A (strain RVA/Human/United States/P/1974/G3P1A[8]) (RV-A): B1NKS9
- Rotavirus A (strain RVA/Human/United States/Wa/1974/G1P1A[8]) (RV-A): A4ZCW8
- Rotavirus A (strain RVA/Pig/Mexico/YM/1983/G11P9[7]) (RV-A): Q85036
- Rotavirus A (strain RVA/Pig/United States/Gottfried/1983/G4P2B[6]) (RV-A): P17699
- Rotavirus A (strain RVA/SA11-Both/G3P5B[2]) (RV-A) (Simian Agent 11 (strain Both)): P22678
- Rotavirus A (strain RVA/SA11-Patton/G3P[X]) (RV-A) (Simian Agent 11 (strain Patton)): O37061
- Rotavirus B (isolate RVB/Rat/United States/IDIR/1984/G1P[X]) (RV-B) (Rotavirus B (isolate infectious diarrhea of infant rats)): P35942
- Rotavirus C (isolate RVC/Human/United Kingdom/Bristol/1989) (RV-C): Q91E95
- Rotavirus C (strain RVC/Pig/United States/Cowden/1980) (RV-C): P26190
- Rotavirus X (isolate RVX/Human/Bangladesh/NADRV-B219/2002/GXP[X]) (RV ADRV-N) (Rotavirus (isolate novel adult diarrhea rotavirus-B219)): A9Q1K7
- Rotavirus X (strain RVX/Human/China/NADRV-J19/1997/GXP[X]) (RV ADRV-N) (Rotavirus (isolate novel adult diarrhea rotavirus-J19)): Q45UG0
- Rubella virus (RUBV): NSP (G3M8F4)
- Rubella virus (strain BRD1) (RUBV): Q6X2U4
- Rubella virus (strain BRDII) (RUBV): Q6X2U2
- Rubella virus (strain Cendehill) (RUBV): Q9J6K9
- Rubella virus (strain M33) (RUBV): Q86500
- Rubella virus (strain RA27/3 vaccine) (RUBV): O40955
- Rubella virus (strain RN-UK86) (RUBV): Q8BCR0
- Rubella virus (strain TO-336 vaccine) (RUBV): Q99IE7
- Rubella virus (strain TO-336) (RUBV): Q99IE5
- Rubella virus (strain Therien) (RUBV): P13889
- Ryegrass mosaic virus (isolate Denmark/Danish) (RGMV): O11436
- Sabia mammarenavirus (isolate Human/Brasil/SPH114202/1990) (SABV) (Sabi mammarenavirus): L (Q6UY61)
- Saccharomyces 20S RNA narnavirus (ScNV-20S): P25328
- Saccharomyces 23S RNA narnavirus (ScNV-23S): Q07048
- Saccharomyces cerevisiae virus L-A (ScV-L-A) (ScVL1): gag-pol (Q87022)
- Saccharomyces cerevisiae virus L-BC (ScV-L-BC) (ScVLa): gag-pol (P23172)
- Saffold virus (SafV) (Human TMEV-like virus-Saffold): C0MHL9
- Sagiyama virus (SAGV): Q9JGL0
- Salivirus A (isolate Human/Nigeria/NG-J1/2007) (SV-A): C5MSH2
- San Miguel sea lion virus serotype 1 (SMSV-1) (SMSV serotype 1): ORF1 (P36286)
- San Miguel sea lion virus serotype 4 (SMSV-4) (SMSV serotype 4): ORF1 (P36287)
- Sapporo virus (isolate GI/Human/Germany/pJG-Sap01) (Hu/Dresden/pJG-Sap01/DE): Q672I1
- Sapporo virus (isolate GII/Human/Thailand/Mc10/2000) (Hu/SaV/Mc10/2000/Thailand): ORF1 (Q6XDK8)
- Sapporo virus (strain Human/United Kingdom/Manchester/1993) (Hu/SV/Man/1993/UK): ORF1 (Q69014)
- Satsuma dwarf virus (isolate Satsuma mandarin/Japan/S-58/1977) (SDV): Q9WAL8
- Schizosaccharomyces pombe (strain 972 / ATCC 24843) (Fission yeast): rdp1 (O14227)
- Sclerotinia sclerotiorum debilitation-associated virus (isolate Sclerotinia/China/Xie/-) (SsDRV): Q6YI57
- Semliki forest virus (SFV): P08411
- Sendai virus (strain Enders) (SeV): L (P06829)
- Sendai virus (strain Fushimi) (SeV): L (Q06996)
- Sendai virus (strain Hamamatsu) (SeV): L (Q9DUD8)
- Sendai virus (strain Ohita) (SeV): L (O55528)
- Sendai virus (strain Z) (SeV) (Sendai virus (strain HVJ)): L (P06447)
- Seneca Valley virus (isolate -/United States/SSV-001/2002) (SVV): Q155Z9
- Seoul virus (strain 80-39): L (P27314)
- Severe acute respiratory syndrome coronavirus (SARS-CoV): rep (P0C6X7)
- Severe acute respiratory syndrome coronavirus 2 (2019-nCoV) (SARS-CoV-2): rep (P0DTD1)
- Shallot virus X (ShVX): ORF1 (Q04575)
- Simian hemorrhagic fever virus (SHFV): rep (Q68772)
- Simian hepatitis A virus genotype V (isolate AGM-27) (SHAV) (Simian hepatitis A virus (isolate Cercopithecus/Kenya/AGM-27/1985)): P14553
- Simian virus 41 (SV41): L (P35341)
- Sin Nombre orthohantavirus (SNV) (Sin Nombre virus): Q89709
- Sindbis virus (SINV): P03317
- Sindbis virus subtype Ockelbo (strain Edsbyn 82-5) (OCKV) (Ockelbo virus): P27283
- Snakehead rhabdovirus (SHRV): L (Q9QJT4)
- Soil-borne wheat mosaic virus (strain United States/Nebraska/1981) (SBWMV): rep (Q89249)
- Solenopsis invicta virus 3 (SINV-3): C1JCT2, C1JCT1
- Sonchus yellow net virus (SYNV): L (P31332)
- Southampton virus (strain GI/Human/United Kingdom/Southampton/1991) (SHV) (Hu/NV/SHV/1991/UK): ORF1 (Q04544)
- Southern bean mosaic virus (isolate Bean/United States/Arkansas) (SBMV): ORF2A-2B (O72157)
- Southern cowpea mosaic virus (SCPMV) (Southern bean mosaic virus (strain cowpea)): ORF2A-2B (P21405)
- Southern elephant seal virus (SESV): H6SU02
- Soybean mosaic virus (strain G2) (SMV): Q90069
- Soybean mosaic virus (strain N) (SMV): P21231
- Spring viremia of carp virus (Rhabdovirus carpia): L (Q91DR9)
- St. louis encephalitis virus (strain MS1-7): P09732
- Strawberry mild yellow edge-associated virus (SMYEaV): P28897
- Striped jack nervous necrosis virus (SjNNV): Q9QAZ8
- Sudan ebolavirus (strain Human/Uganda/Gulu/2000) (SEBOV) (Sudan Ebola virus): L (Q5XX01)
- Sudan ebolavirus (strain Maleo-79) (SEBOV) (Sudan Ebola virus): L (Q66802)
- Sugarcane mosaic virus (strain SC): P25242
- Sunn-hemp mosaic virus (SHMV) (TMV strain cowpea): P89202
- Sweet potato mild mottle virus (isolate Salazar) (SPMMV): P89201
- Swine vesicular disease virus (strain H/3 '76) (SVDV): P16604
- Swine vesicular disease virus (strain UKG/27/72) (SVDV): P13900
- Tacaribe virus (strain Franze-Fernandez) (TCRV): L (P20430)
- Tamarillo mosaic virus: P22556
- Tamiami mammarenavirus (isolate Rat/United States/W 10777/1964) (TAMV): L (A9JR23)
- Taro vein chlorosis virus (TAVCV): L (Q5GA85)
- Tembusu virus (TMUV): G1CRV4
- Theiler's murine encephalomyelitis virus (strain BeAn 8386) (TMEV): P08544
- Theiler's murine encephalomyelitis virus (strain DA) (TMEV): P13899
- Theiler's murine encephalomyelitis virus (strain GDVII) (TMEV): P08545
- Thogoto virus (isolate SiAr 126) (Tho): Segment 2 (O41353)
- Tibrogargan virus (strain CS132) (TIBV): L (D8V078)
- Tick-borne encephalitis virus (strain Hypr) (TBEV): Q01299
- Tick-borne encephalitis virus European subtype (strain Neudoerfl) (NEUV) (Neudoerfl virus): P14336
- Tick-borne encephalitis virus Far Eastern subtype (strain Sofjin) (SOFV) (Sofjin virus): P07720
- Tick-borne powassan virus (strain LB) (POWV) (Powassan virus): Q04538
- Tobacco etch virus (TEV): P04517
- Tobacco mild green mosaic virus (TMGMV) (TMV strain U2): P18339
- Tobacco mosaic virus (strain B935A) (TMV): Q9YQ08
- Tobacco mosaic virus (strain Korean NC 82) (TMV): P30738
- Tobacco mosaic virus (strain OM) (TMV): O93058
- Tobacco mosaic virus (strain Rakkyo) (TMV-R): Q98745
- Tobacco mosaic virus (strain vulgare) (TMV) (Tobacco mosaic virus (strain U1)): P03586
- Tobacco necrosis virus (strain A) (TNV-A): ORF1 (P22958)
- Tobacco necrosis virus (strain D) (TNV-D): ORF1 (P27209)
- Tobacco rattle virus (isolate PpK20) (TRV): Q9J942
- Tobacco rattle virus (strain PSG): P05079
- Tobacco rattle virus (strain SYM): P05080
- Tobacco ringspot virus (TobRV) (TRSV): Q88893
- Tobacco streak virus (strain WC) (TSV): ORF2a (P89678)
- Tobacco vein mottling virus (TVMV): P09814
- Tobamovirus Ob: P90211
- Tomato aspermy virus (TAV): ORF2a (P29035)
- Tomato black ring virus (strain MJ) (TBRV): Q8B8X3
- Tomato brown rugose fruit virus (isolate TOBRFV/Tomato/Jordan/Tom1-Jo/2015) (ToBRFV): A0A0S2T050
- Tomato bushy stunt virus (strain Cherry) (TBSV): ORF1 (P15962)
- Tomato mosaic virus (strain Kazakh K1) (ToMV) (TMV strain K1): Q9Q1T8
- Tomato mosaic virus (strain Kazakh K2) (ToMV) (TMV strain K2): P89676
- Tomato mosaic virus (strain L) (ToMV) (TMV strain tomato): P03587
- Tomato mosaic virus (strain S-1) (ToMV): Q9YKD6
- Tomato ringspot virus (isolate raspberry) (ToRSV): P29150
- Tomato spotted wilt virus (strain Brazilian Br-01) (TSWV): L (P28976)
- Tomato torrado virus (isolate Solanum lycopersicum/Spain/PRIToTV0301/-) (ToTV): A1XIP9
- Toscana virus (Tos): L (P37800)
- Triticum mosaic virus (isolate Triticum aestivum/United States/U06-123/2006) (TriMV): A4KZ49
- Tula orthohantavirus (TULV) (Tula virus): Q9YQR5
- Tupaia virus (isolate Tupaia/Thailand/-/1986) (TUPV): L (Q4VKV2)
- Turkey astrovirus 1 (TAstV-1): ORF1 (Q9JH69)
- Turkey astrovirus 2 (TAstV-2): ORF1 (Q9ILI5)
- Turkey coronavirus (strain Minnesota) (TCoV) (TCV): rep (Q9WQ76)
- Turnip crinkle virus (TCV): ORF1 (P17460)
- Turnip mosaic virus (strain Japanese) (TuMV): P89509
- Turnip mosaic virus (strain Quebec) (TuMV): Q02597
- Turnip vein-clearing virus (TVCV): Q88920
- Turnip yellow mosaic virus: P10358
- Turnip yellow mosaic virus (isolate Australia): P20128
- Turnip yellow mosaic virus (isolate TYMC): P28477
- Turnip yellows virus (isolate FL-1) (TuYV) (BWYV-FL1): ORF1/ORF2 (P09507)
- Usutu virus (USUV): Q5WPU5
- Uukuniemi virus (strain S23) (UUKV): L (P33453)
- Venezuelan equine encephalitis virus (VEEV): Q8V294
- Venezuelan equine encephalitis virus (strain 3880) (VEEV): P36327
- Venezuelan equine encephalitis virus (strain Mena II) (VEEV): Q9WJC7
- Venezuelan equine encephalitis virus (strain P676) (VEEV): P36328
- Venezuelan equine encephalitis virus (strain Trinidad donkey) (VEEV): P27282
- Vesicular exanthema of swine virus serotype A48 (isolate Swine/United States/A48/1948) (VESV): ORF1 (Q9DUN3)
- Vesicular stomatitis Indiana virus (strain 85CLB South America) (VSIV): L (Q8B0H5)
- Vesicular stomatitis Indiana virus (strain 94GUB Central America) (VSIV): L (Q8B0H0)
- Vesicular stomatitis Indiana virus (strain 98COE North America) (VSIV): L (Q8B0I0)
- Vesicular stomatitis Indiana virus (strain Mudd-Summers) (VSIV): L (Q98776)
- Vesicular stomatitis Indiana virus (strain San Juan) (VSIV): L (P03523)
- Vesicular stomatitis New Jersey virus (strain Hazelhurst subtype Hazelhurst) (VSNJV): L (P13615)
- Vesicular stomatitis New Jersey virus (strain Ogden subtype Concan) (VSNJV): L (P16379)
- Watermelon mosaic virus II (isolate Australia): P20235
- Watermelon mosaic virus II (isolate Tonga) (Vanilla necrosis potyvirus) (VNV): Q89251
- Watermelon mosaic virus II (isolate USA): P18478
- Wesselsbron virus (WSLV): C5H431
- West Nile virus (WNV): P06935
- West Nile virus (strain NY-99) (WNV) (West Nile virus (strain NY-1999)): GP1 (Q9Q6P4)
- Western equine encephalitis virus (WEEV): P13896
- Whataroa virus (WHATV): H6SU08
- White bream virus (isolate Blicca bjoerkna L./Germany/DF24/00) (WBV): rep (Q008X6)
- White clover cryptic virus 1 (isolate Boccardo/2004) (WCCV-1): Q64FP0
- White clover mosaic virus (strain M) (WCMV): P09498
- White clover mosaic virus (strain O) (WCMV): P15402
- Whitewater Arroyo mammarenavirus (isolate Rat/United States/AV 9310135/1995) (WWAV): L (B2ZDY2)
- Yellow fever virus (isolate Angola/14FA/1971) (YFV): Q1X881
- Yellow fever virus (isolate Ethiopia/Couma/1961) (YFV): Q074N0
- Yellow fever virus (isolate Ivory Coast/1999) (YFV): Q6J3P1
- Yellow fever virus (isolate Ivory Coast/85-82H/1982) (YFV): Q98803
- Yellow fever virus (isolate Uganda/A7094A4/1948) (YFV): Q1X880
- Yellow fever virus (strain 17D vaccine) (YFV): P03314
- Yellow fever virus (strain French neurotropic vaccine FNV) (YFV): Q89277
- Yellow fever virus (strain Ghana/Asibi/1927) (YFV): Q6DV88
- Yellow fever virus (strain Trinidad/TRINID79A/1979) (YFV): Q9YRV3
- Youcai mosaic virus (YoMV): Q66220
- Zaire ebolavirus (strain Kikwit-95) (ZEBOV) (Zaire Ebola virus): L (Q6V1Q2)
- Zaire ebolavirus (strain Mayinga-76) (ZEBOV) (Zaire Ebola virus): L (Q05318)
- Zika virus (ZIKV): Q32ZE1
- Zika virus (isolate ZIKV/Human/Cambodia/FSS13025/2010) (ZIKV): A0A142I5B9
- Zika virus (isolate ZIKV/Human/French Polynesia/10087PF/2013) (ZIKV): A0A024B7W1
- Zucchini yellow mosaic virus (strain California) (ZYMV): P18479
- Zucchini yellow mosaic virus (strain Reunion Island) (ZYMV): Q89330
- Zucchini yellow mosaic virus (strain Singapore) (ZYMV): O36979

This is EC 2.7.7.48, RNA-directed RNA polymerase.
Other names: RNA nucleotidyltransferase (RNA-directed)
Class: Transferases (EC 2.-.-.-) > Transferring phosphorus-containing groups (EC 2.7.-.-) > Nucleotidyltransferases (EC 2.7.7.-)
Comments:
- Catalyzes RNA-template-directed extension of the 3'-end of an RNA strand by one nucleotide at a time.
- Can initiate a chain de novo.
- See also EC 2.7.7.6. (part 2 of 2)
